Text mining of the figure suggests these Homo sapiens genes: TRPV1, MTOR, BDNF

Caption: Signaling pathways for the neuroprotective effects of CAP and CB: CAP acts on TRPV1 and activates the PI3K/AKT/mTOR signaling pathway, enhances the phagocytosis of microglia, and activates the promoter of BDNF. CAP reduces the accumulation of pathological proteins through PI3K/AKT/GSK3β. Cannabinoids and their related products bind to CBR and exert neuroprotective effects. THC binds to CB1R and activates the PPARγ/NF-kB pathway. Δ9-THCA promotes mitochondrial biogenesis
Paper: Potential Protective Effects of Pungent Flavor Components in Neurodegenerative Diseases. Fangxin Guo, et al. Molecules. 2024 Dec;29(23). PMC11643850, F2
Pathway figure: Signaling pathways for the neuroprotective effects of CAP and CB: CAP acts on TRPV1 and activates the PI3K/AKT/mTOR signaling pathway, enhances the phagocytosis of microglia, and activates the promoter of BDNF
